Possible Homo sapiens genes, matched automatically to the figure's text: EGF, HRG, IGF1, SRC, MTOR
Possible Mus musculus genes, matched automatically to the figure's text: Egf, Hrg, Src, Mtor, pr

Caption: Growth Factor (GF) ligands will induce Growth Factor Receptor (GFR) signaling, resulting in phosphorylation of PR at ser294 by the MAPK pathway, leading to both ligand-independent receptor activation and induction of proteosome-mediated PR degradation, and/or may lead to direct suppression of PR transcription by the Akt/mTor pathway (with a resultant decrease in PR protein expression). Such a pathway might explain why low PR in lung tumors was associated with worse survival, because it is indicative of high levels of GFR siginaling.
Paper: Estrogenic Steroid Hormones in Lung Cancer. Jill M. Siegfried, et al. Semin Oncol. ;41(1):5-16. PMC4001725, F2
Pathway figure: Estrogenic Steroid Hormones in Lung Cancer
